EC 7.2.2.1: Na+-transporting two-sector ATPase (BRENDA) (part 2 of 2)
Reaction: ATP + H2O + n Na+[side 1] = ADP + phosphate + n Na+[side 2]

Protein in [Clostridium] paradoxum: strain DSM 7308 [Ferguson Scott 2006]
Substrates and products in [Clostridium] paradoxum: ATP + H2O + Na+/in -> ADP + phosphate + Na+/out [Ferguson Scott 2006]
Metals and ions in [Clostridium] paradoxum: Na+ (three to fourfold stimulation of activity at pH 7.0, five to sixfold stimulation of activity at pH 9.0) [Ferguson Scott 2006]
Inhibitors (-) in [Clostridium] paradoxum: Carbonyl cyanide m-chlorophenylhydrazone (0.02 mM, pH 9.0, 75% inhibition with no or low levels of NaCl) [Ferguson Scott 2006]; N,N'-dicyclohexylcarbodiimide (0.05 mM, at pH 7.0, 60% inhibition in the presence of 50 mM NaCl, no inhibitory effect in the presence of 1mM NaCl at pH 9.0) [Ferguson Scott 2006]
KM in [Clostridium] paradoxum: 0.5 mM for ATP (in the presence of Na+ at pH 7. 0 and 9.0) [Ferguson Scott 2006]; 0.55 mM for ATP (Mg2+/ATP ratio at 2:1) [Ferguson Scott 2006]; 1 mM for ATP (in the presence of MgCl2) [Ferguson Scott 2006]
Specific activity in [Clostridium] paradoxum: 0.5 µmol/min/mg (enzyme from membrane vesicles, at 40°C in 50 mM MOPS buffer (pH 7.5.)) [Ferguson Scott 2006]; 1.1 µmol/min/mg (enzyme after 2.2fold purification, at 40°C in 50 mM MOPS buffer (pH 7.5)) [Ferguson Scott 2006]; 6 µmol/min/mg (enzyme after 12fold purification, at 40°C in 50 mM MOPS buffer (pH 7.5)) [Ferguson Scott 2006]; 15 µmol/min/mg (enzyme after 30fold purification, at 40°C in 50 mM MOPS buffer (pH 7.5)) [Ferguson Scott 2006]
Subunits in [Clostridium] paradoxum: nonamer (1 * 14184 + 1 * 25447 + 1 * 8255 + 1 * 19443 + 1 * 20763 + 1 * 55667 + 1 * 31709 + 1 * 50453, calculated from sequence of cDNA) [Ferguson Scott 2006]
Molecular weight in [Clostridium] paradoxum: 8255 Da (1 * 14184 + 1 * 25447 + 1 * 8255 + 1 * 19443 + 1 * 20763 + 1 * 55667 + 1 * 31709 + 1 * 50453, calculated from sequence of cDNA) [Ferguson Scott 2006]; 14184 Da (1 * 14184 + 1 * 25447 + 1 * 8255 + 1 * 19443 + 1 * 20763 + 1 * 55667 + 1 * 31709 + 1 * 50453, calculated from sequence of cDNA) [Ferguson Scott 2006]; 19443 Da (1 * 14184 + 1 * 25447 + 1 * 8255 + 1 * 19443 + 1 * 20763 + 1 * 55667 + 1 * 31709 + 1 * 50453, calculated from sequence of cDNA) [Ferguson Scott 2006]; 20763 Da (1 * 14184 + 1 * 25447 + 1 * 8255 + 1 * 19443 + 1 * 20763 + 1 * 55667 + 1 * 31709 + 1 * 50453, calculated from sequence of cDNA) [Ferguson Scott 2006]; 25447 Da (1 * 14184 + 1 * 25447 + 1 * 8255 + 1 * 19443 + 1 * 20763 + 1 * 55667 + 1 * 31709 + 1 * 50453, calculated from sequence of cDNA) [Ferguson Scott 2006]; 31709 Da (1 * 14184 + 1 * 25447 + 1 * 8255 + 1 * 19443 + 1 * 20763 + 1 * 55667 + 1 * 31709 + 1 * 50453, calculated from sequence of cDNA) [Ferguson Scott 2006]; 50453 Da (1 * 14184 + 1 * 25447 + 1 * 8255 + 1 * 19443 + 1 * 20763 + 1 * 55667 + 1 * 31709 + 1 * 50453, calculated from sequence of cDNA) [Ferguson Scott 2006]; 55667 Da (1 * 14184 + 1 * 25447 + 1 * 8255 + 1 * 19443 + 1 * 20763 + 1 * 55667 + 1 * 31709 + 1 * 50453, calculated from sequence of cDNA) [Ferguson Scott 2006]; 60000 Da (SDS-PAGE) [Ferguson Scott 2006]
pH optimum in [Clostridium] paradoxum: 7.6-8.5 [Ferguson Scott 2006]
Storage in [Clostridium] paradoxum: -80°C, 10 mM Tris-HCl pH 8.0 containing 2 mM MgCl2 to a protein concentration of 1.5 mg/ml, stable for at least 2 months [Ferguson Scott 2006]; 4°C, 50 mM MOPS pH 7.5, 4 days, no activity loss of the native enzyme [Ferguson Scott 2006]; 4°C, 50 mM MOPS pH 7.5, 5 days, 75% activity loss of the purified enzyme [Ferguson Scott 2006]
Cloning in [Clostridium] paradoxum: expressed in Escherichia coli strain DH10B [Ferguson Scott 2006]
Purification in [Clostridium] paradoxum: precipitation using polyethylene glycol 6000 [Ferguson Scott 2006]
Names used in [Clostridium] paradoxum: F-type ATP synthase [Ferguson Scott 2006]; Na+-translocating F1FO-ATPase [Ferguson Scott 2006]

Protein in Pyrococcus furiosus: studied in [Pisa 2007]
Natural substrates and products in Pyrococcus furiosus: ATP + H2O + Na+/in -> ADP + phosphate + Na+/out [Pisa 2007]
Substrates and products in Pyrococcus furiosus: ATP + H2O + Na+/in -> ADP + phosphate + Na+/out (ATP hydrolysis is strictly dependent on Na+, with a Km of 0.6 mM. Li+, but not K+, can substitute for Na+. The Na+ dependence is less pronounced at higher proton concentrations, indicating competition between Na+ and H+ for a common binding site) [Pisa 2007]; CTP + H2O + Na+/in -> CDP + phosphate + Na+/out (CTP is hydrolyzed at 14% compared to hydrolysis of ATP) [Pisa 2007]; GTP + H2O + Na+/in -> GDP + phosphate + Na+/out (GTP is hydrolyzed at 64% compared to hydrolysis of ATP) [Pisa 2007]; ITP + H2O + Na+/in -> IDP + phosphate + Na+/out (ITP is hydrolyzed at 99% compared to hydrolysis of ATP) [Pisa 2007]; neither ADP nor diphosphate are hydrolyzed [Pisa 2007]; UTP + H2O + Na+/in -> UDP + phosphate + Na+/out (UTP is hydrolyzed at 31% compared to hydrolysis of ATP) [Pisa 2007]
Metals and ions in Pyrococcus furiosus: Ca2+ (divalent cations are required for activity. Optimal activity is obtained with MgCl2 (5 mM). MnCl2 (72%) is not superior over MgCl2. Zn2+ (5 mM) can replace Mg2+ to some extent (73%), but Ca2+ (5 mM), Ni2+ (5 mM) and Cu2+ (5 mM) are less effective (47%, 36% or 12%)) [Pisa 2007]; Cu2+ (divalent cations are required for activity. Optimal activity is obtained with MgCl2 (5 mM). MnCl2 (72%) is not superior over MgCl2. Zn2+ (5 mM) can replace Mg2+ to some extent (73%), but Ca2+ (5 mM), Ni2+ (5 mM) and Cu2+ (5 mM) are less effective (47%, 36% or 12%)) [Pisa 2007]; Mg2+ (divalent cations are required for activity. Optimal activity is obtained with MgCl2 (5 mM). MnCl2 (72%) is not superior over MgCl2. Zn2+ (5 mM) can replace Mg2+ to some extent (73%), but Ca2+ (5 mM), Ni2+ (5 mM) and Cu2+ (5 mM) are less effective (47%, 36% or 12%)) [Pisa 2007]; Mn2+ (divalent cations are required for activity. Optimal activity is obtained with MgCl2 (5 mM). MnCl2 (72%) is not superior over MgCl2. Zn2+ (5 mM) can replace Mg2+ to some extent (73%), but Ca2+ (5 mM), Ni2+ (5 mM) and Cu2+ (5 mM) are less effective (47%, 36% or 12%)) [Pisa 2007]; Ni2+ (divalent cations are required for activity. Optimal activity is obtained with MgCl2 (5 mM). MnCl2 (72%) is not superior over MgCl2. Zn2+ (5 mM) can replace Mg2+ to some extent (73%), but Ca2+ (5 mM), Ni2+ (5 mM) and Cu2+ (5 mM) are less effective (47%, 36% or 12%)) [Pisa 2007]; Zn2+ (divalent cations are required for activity. Optimal activity is obtained with MgCl2 (5 mM). MnCl2 (72%) is not superior over MgCl2. Zn2+ (5 mM) can replace Mg2+ to some extent (73%), but Ca2+ (5 mM), Ni2+ (5 mM) and Cu2+ (5 mM) are less effective (47%, 36% or 12%)) [Pisa 2007]
Inhibitors (-) in Pyrococcus furiosus: dienestrol [Pisa 2007]; diethylstilbestrol [Pisa 2007]; Hexestrol [Pisa 2007]; trans-stilbene does not inhibit ATP hydrolysis [Pisa 2007]; N',N'-dicyclohexylcarbodiimide (inhibition can be relieved by Na+) [Pisa 2007]
IC50 in Pyrococcus furiosus: 0.36 mM for diethylstilbestrol (pH 6.0, 100°C) [Pisa 2007]; 0.52 mM for dienestrol (pH 6.0, 100°C) [Pisa 2007]; 0.59 mM for Hexestrol (pH 6.0, 100°C) [Pisa 2007]
KM in Pyrococcus furiosus: 0.63 mM for ATP (pH 6.0, 100°C) [Pisa 2007]
Specific activity in Pyrococcus furiosus: 5.8 µmol/min/mg (pH 6.0, 100°C) [Pisa 2007]
Localisation in Pyrococcus furiosus: membrane [Pisa 2007]
Subunits in Pyrococcus furiosus: hypothetical model of the subunit topology of A1AO ATP synthases: subunits a and c form the membrane-embedded motor, with a being the stator, and multiple copies of subunit c forming the rotor. The rotor subunit c forms an SDS-resistant oligomer [Pisa 2007]
pH optimum in Pyrococcus furiosus: 6 [Pisa 2007]
pH range in Pyrococcus furiosus: 5.5-9 (pH 5.0: about 20% of maximal activity, pH 5.5: about 85% of maximal activity, pH 9.0: abozt 55% of maximal activity) [Pisa 2007]
Temperature optimum in Pyrococcus furiosus: 100 °C [Pisa 2007]
Names used in Pyrococcus furiosus: A1AO ATP synthase [Pisa 2007]

Protein in Dunaliella maritima: halotolerant microalga [Popova 2005]; studied in [Popova 2013]
Natural substrates and products in Dunaliella maritima: ATP + H2O + Na+/in -> ADP + phosphate + Na+/out [Popova 2013]
Substrates and products in Dunaliella maritima: ATP + H2O + Na+/in -> ADP + phosphate + Na+/out [Popova 2005]
Metals and ions in Dunaliella maritima: Carbonyl cyanide m-chlorophenylhydrazone [Popova 2005]; Li+ (1.2fold to 1.3fold stimulation of activity) [Popova 2005]; no stimulation by Rb+ or Cs+ [Popova 2005]; Na+ [Popova 2005]; NO3- [Popova 2005]
Inhibitors (-) in Dunaliella maritima: orthovanadate (0.3 mM) [Popova 2005]; vanadate [Popova 2013]
KM in Dunaliella maritima: 11.7 mM for ATP (in the presence of NaCl at 22°C and pH between 7.5 and 8.0) [Popova 2005]; 17.6 mM for ATP (in the presence of Na2SO4 at 22°C and pH between 7.5 and 8.0) [Popova 2005]
Localisation in Dunaliella maritima: plasma membrane [Popova 2005, Popova 2013]
Post-translational modification in Dunaliella maritima: phosphoprotein (phosphorylation of this protein requires the presence of Na+, while other alkali cations (K+, Li+, Rb+) are ineffective) [Popova 2013]
Subunits in Dunaliella maritima: homotetramer (4 * 100000, SDS-PAGE) [Popova 2013]
Molecular weight in Dunaliella maritima: 100000 Da (4 * 100000, SDS-PAGE) [Popova 2013]; 400000 Da (gel filtration) [Popova 2013]
pH optimum in Dunaliella maritima: 6-9 [Popova 2005]; 7.4 [Popova 2013]
Purification in Dunaliella maritima: gel filtration [Popova 2005]
Names used in Dunaliella maritima: Na+-translocating ATPase [Popova 2005]; Na+ pump [Popova 2013]; Na+-ATPase [Popova 2013]; Na+-transporting P-type ATPase [Popova 2013]

Protein in Propionigenium modestum: studied in [Kluge 1992, Mitome 2017]
Natural substrates and products in Propionigenium modestum: ATP + H2O + n Na+[side 1] -> ADP + phosphate + n Na+[side 2] [Mitome 2017]
Substrates and products in Propionigenium modestum: ATP + H2O -> ADP + phosphate [Kluge 1992]; Na+-translocation involves a minimum of four steps: 1. binding of Na+ from a defined surface of the membrane, translocation of the binary complex to the outer surface, 3. release of Na+, 4. return of the unloaded carrier to the original surface [Kluge 1992]
Metals and ions in Propionigenium modestum: Na+ (the enzyme has Na+-translocating activity) [Kluge 1992]
Inhibitors (-) in Propionigenium modestum: N,N'-dicyclohexylcarbodiimide [Kluge 1992]; not inhibited by N-ethylmaleimide [Mitome 2017]
Localisation in Propionigenium modestum: membrane [Mitome 2017]
Variants in Propionigenium modestum: A214C (N-ethylmaleimide significantly inhibits ATP synthesis (18%) and hydrolysis as well as proton pumping activities of the enzyme) [Mitome 2017]; A218C (N-ethylmaleimide significantly inhibits ATP synthesis (19%) and hydrolysis as well as proton pumping activities of the enzyme) [Mitome 2017]; E216C (the mutant is not inhibited by N-ethylmaleimide) [Mitome 2017]; F217C (the mutant shows wild type activity also in the presence of N-ethylmaleimide) [Mitome 2017]; G215C (N-ethylmaleimide significantly inhibits ATP synthesis (42%) and hydrolysis as well as proton pumping activities of the enzyme) [Mitome 2017]; I223C (N-ethylmaleimide significantly inhibits ATP synthesis (45%) and hydrolysis as well as proton pumping activities of the enzyme) [Mitome 2017]; K219C (N-ethylmaleimide significantly inhibits ATP synthesis activity (43%) of the enzyme) [Mitome 2017]; N222C (N-ethylmaleimide significantly inhibits ATP synthesis and hydrolysis as well as proton pumping activities of the enzyme) [Mitome 2017]; N230C (N-ethylmaleimide significantly inhibits ATP synthesis (38%) and hydrolysis as well as proton pumping activities of the enzyme) [Mitome 2017]; P220C (the mutant shows about wild type activity also in the presence of N-ethylmaleimide) [Mitome 2017]; T221C (N-ethylmaleimide significantly inhibits ATP synthesis and hydrolysis as well as proton pumping activities of the enzyme) [Mitome 2017]
Cloning in Propionigenium modestum: expressed in Escherichia coli JM103 cells [Mitome 2017]
Names used in Propionigenium modestum: F1FO-ATPase [Kluge 1992]; Na+-transporting FoF1 ATP synthase [Mitome 2017]

Protein in Tetraselmis viridis: marine microalga [Balnokin 2004]; studied in [Popova 2013]
Natural substrates and products in Tetraselmis viridis: ATP + H2O + Na+/in -> ADP + phosphate + Na+/out [Popova 2013]
Substrates and products in Tetraselmis viridis: ATP + H2O + Na+/in + H+/out -> ADP + phosphate + Na+/out + H+/in [Balnokin 2004]
Metals and ions in Tetraselmis viridis: NO3- (50 mM) [Balnokin 2004]
Inhibitors (-) in Tetraselmis viridis: K+ [Balnokin 2004]; tetraphenylboron (complete inhibition of ATP-dependent Na+ uptake) [Balnokin 2004]; valinomycin [Balnokin 2004]; vanadate [Popova 2013]
Localisation in Tetraselmis viridis: plasma membrane [Balnokin 2004, Popova 2013]
Post-translational modification in Tetraselmis viridis: phosphoprotein (phosphorylation of this protein requires the presence of Na+, while other alkali cations (K+, Li+, Rb+) are ineffective) [Popova 2013]
Subunits in Tetraselmis viridis: homotetramer (4 * 100000, SDS-PAGE) [Popova 2013]
Molecular weight in Tetraselmis viridis: 100000 Da (4 * 100000, SDS-PAGE) [Popova 2013]; 400000 Da (gel filtration) [Popova 2013]
pH optimum in Tetraselmis viridis: 7.4 [Popova 2013]
Names used in Tetraselmis viridis: Na+-ATPase [Balnokin 2004, Popova 2013]; Na+-translocating ATPase [Balnokin 2004]; Na+ pump [Popova 2013]; Na+-transporting P-type ATPase [Popova 2013]

Protein in Thermococcus onnurineus: studied in [Mayer 2015]
Substrates and products in Thermococcus onnurineus: ATP + H2O + Na+/in -> ADP + phosphate + Na+/out (the enzyme reconstituted in proteoliposomes, generated from Escherichia coli lipids, catalyzes ATP-driven Na+ transport) [Mayer 2015]
Metals and ions in Thermococcus onnurineus: Mg2+ (the enzyme requires divalent cations for activity, highest stimulation is with Mn2+ followed by Mg2+ and Co2+ (10 mM each)) [Mayer 2015]; Mn2+ (the enzyme requires divalent cations for activity, highest stimulation is with Mn2+ followed by Mg2+ and Co2+ (10 mM each)) [Mayer 2015]
Activators (+) in Thermococcus onnurineus: 3,5-di-tert-butyl-4-hydroxybenzylidenemalononitrile (i.e.SF 6847. Transport of Na+ is slightly stimulated, indicating that Na+ transport is electrogenic) [Mayer 2015]; NaHSO3 (stimulates) [Mayer 2015]
Inhibitors (-) in Thermococcus onnurineus: Cu2+ (almost no ATPase activity is observed in the presence of CuCl2 or NiCl2) [Mayer 2015]; diethylstilbestrol (0.75 mM, almost complete inhibition. ATP-driven Na+ transport in proteoliposomes is also inhibited completely) [Mayer 2015]; N,N'-dicyclohexyl-carbodiimide (half maximal inhibition at 0.1 mM. N,N'-dicyclohexyl-carbodiimide and Na+ compete for binding to subunit c) [Mayer 2015]; N,N,N',N'-tetracyclohexyl-1,2-phenylenedioxydiacetamide (i.e. ETH 2120, complete inhibition. Addition of ETH 2120 to the assay during active transport of Na+ immediately stops further Na+ translocation into the lumen of the proteoliposomes) [Mayer 2015]; Ni2+ (almost no ATPase activity is observed in the presence of CuCl2 or NiCl2) [Mayer 2015]
Localisation in Thermococcus onnurineus: membrane [Mayer 2015]
Subunits in Thermococcus onnurineus: nonamer (the c subunit determines the ion specificity of the ATP synthases/ATPases (Na+-transporting or H+-transporting). Calculated from sequence, the c subunit has a molecular mass of 16061 Da with four transmembrane helices) [Mayer 2015]
Molecular weight in Thermococcus onnurineus: 670000 Da (gel filtration) [Mayer 2015]
pH optimum in Thermococcus onnurineus: 7 [Mayer 2015]
Temperature optimum in Thermococcus onnurineus: 80 °C [Mayer 2015]
Names used in Thermococcus onnurineus: A1AO ATP synthase [Mayer 2015]

Protein in Halomonas zhaodongensis: studied in [Meng 2017]
Natural substrates and products in Halomonas zhaodongensis: ATP + H2O + n Na+[side 1] -> ADP + phosphate + n Na+[side 2] [Meng 2017]
Substrates and products in Halomonas zhaodongensis: ATP + H2O + n K+[side 1] -> ADP + phosphate + n K+[side 2] [Meng 2017]; ATP + H2O + n Li+[side 1] -> ADP + phosphate + n Li+[side 2] [Meng 2017]
Localisation in Halomonas zhaodongensis: cytoplasmic membrane [Meng 2017]
Subunits in Halomonas zhaodongensis: heterodimer (1 * 25000 + 1 * 22000, SDS-PAGE) [Meng 2017]
pH optimum in Halomonas zhaodongensis: 9 [Meng 2017]
pH range in Halomonas zhaodongensis: 6.5-9.5 (the enzyme exhibits Na+/H+ and K+/H+ antiport activity at a wide range of pH 7.0-9.5, but Li+/H+ antiport activity at pH between 7.5 and 9.5) [Meng 2017]
Cloning in Halomonas zhaodongensis: expressed in Escherichia coli KNabc cells [Meng 2017]
Purification in Halomonas zhaodongensis: A-Sepharose column chromatography [Meng 2017]
Names used in Halomonas zhaodongensis: Na+(Li+, K+)/H+ antiporter [Meng 2017]; UmpAB [Meng 2017]

Protein in Methanothermobacter thermautotrophicus: studied in [Smigan 1995]
Substrates and products in Methanothermobacter thermautotrophicus: ADP + phosphate <=> ATP (Na+-translocating ATPase can work in the synthase mode under alkaline conditions) [Smigan 1995]; ATP + H2O <=> ADP + phosphate (Na+-translocating ATPase can work in the synthase mode under alkaline conditions) [Smigan 1995]
Metals and ions in Methanothermobacter thermautotrophicus: Na+ (the enzyme has Na+-translocating activity) [Smigan 1995]
Activators (+) in Methanothermobacter thermautotrophicus: bafilomycin A1 (stimulates ATP synthesis) [Smigan 1995]; Harmaline (stimulates ATP synthesis) [Smigan 1995]
Molecular weight in Methanothermobacter thermautotrophicus: 400000 Da (non-denaturing PAGE) [Smigan 1995]
Names used in Methanothermobacter thermautotrophicus: F1FO-ATPase [Smigan 1995]

Protein in Rattus norvegicus: studied in [Romero-Vasquez 2012]
Natural substrates and products in Rattus norvegicus: ATP + H2O + Na+/in -> ADP + phosphate + Na+/out [Romero-Vasquez 2012]
Inhibitors (-) in Rattus norvegicus: Furosemide [Romero-Vasquez 2012]; not inhibited by ouabain [Romero-Vasquez 2012]
Expression in Rattus norvegicus: up-regulated (the activity of Na+-ATPase is increased in rats receiving weekly hydrodynamic injection (1 mg/kg) of a naked plasmid containing human HGF gene associated with a cytomegalovirus promoter during 6 weeks) [Romero-Vasquez 2012]
Localisation in Rattus norvegicus: microsome [Romero-Vasquez 2012]
Source tissue in Rattus norvegicus: kidney [Romero-Vasquez 2012]
Names used in Rattus norvegicus: Na+-ATPase [Romero-Vasquez 2012]

Protein in Neopyropia yezoensis: kpa1 (Q4LB57) [BRENDA reference 734878]
Natural substrates and products in Neopyropia yezoensis: ATP + H2O + Na+/in -> ADP + phosphate + Na+/out [BRENDA reference 734878]
Inhibitors (-) in Neopyropia yezoensis: vanadate (81% inhibition at 0.1 mM) [BRENDA reference 734878]
Localisation in Neopyropia yezoensis: plasma membrane [BRENDA reference 734878]
Cloning in Neopyropia yezoensis: expressed in Oryza sativa cultivar Nipponbare [BRENDA reference 734878]
Names used in Neopyropia yezoensis: KPA1 [BRENDA reference 734878]; Na+-ATPase [BRENDA reference 734878]

Protein in Sus scrofa: studied in [Wengert 2013]
Natural substrates and products in Sus scrofa: ATP + H2O + Na/+in -> ADP + phosphate + Na/+out [Wengert 2013]
Activators (+) in Sus scrofa: ATP (ATP-induced stimulation of proximal tubule Na+-ATPase activity is mediated by a protein kinase C-dependent receptor P2Y2 and/or P2Y4 pathway) [Wengert 2013]
Source tissue in Sus scrofa: LLC-PK1 cell [Wengert 2013]
Names used in Sus scrofa: Na+-translocating ATPase [Wengert 2013]

Protein in Halomonas zhaodongensis NEAU-ST10-25T: studied in [Meng 2017]
Natural substrates and products in Halomonas zhaodongensis NEAU-ST10-25T: ATP + H2O + n Na+[side 1] -> ADP + phosphate + n Na+[side 2] [Meng 2017]
Substrates and products in Halomonas zhaodongensis NEAU-ST10-25T: ATP + H2O + n K+[side 1] -> ADP + phosphate + n K+[side 2] [Meng 2017]; ATP + H2O + n Li+[side 1] -> ADP + phosphate + n Li+[side 2] [Meng 2017]

Protein in Methanothermobacter thermautotrophicus DELTAH: studied in [Smigan 1995]
Substrates and products in Methanothermobacter thermautotrophicus DELTAH: ADP + phosphate <=> ATP (Na+-translocating ATPase can work in the synthase mode under alkaline conditions) [Smigan 1995]; ATP + H2O <=> ADP + phosphate (Na+-translocating ATPase can work in the synthase mode under alkaline conditions) [Smigan 1995]

References:
[Kluge 1992] Kluge, C.; Dimroth, P. Studies on Na+ and H+ translocation through the F0 part of the Na+-translocating F1F0 ATPase from Propionibacterium modestum: discovery of a membrane potential dependent step (1992), Biochemistry, 31, 12665-12672.
[Smigan 1995] Smigan, P.; Majernik, A.; Polak, P.; Hapala, I.; Greksak, M. The presence of H+ and Na+-translocating ATPases in Methanobacterium thermoautotrophicum and their possible function under alkaline conditions (1995), FEBS Lett., 371, 119-122.
[Popova 2005] Popova, L.G.; Shumkova, G.A.; Andreev, I.M.; Balnokin, Y.V. Functional identification of electrogenic Na+-translocating ATPase in the plasma membrane of the halotolerant microalga Dunaliella maritima (2005), FEBS Lett., 579, 5002-5006.
[Ferguson Scott 2006] Ferguson Scott, F.S.; Keis Stefani, K.S.; Cook Gregory, C.G. Biochemical and molecular characterization of a Na+-translocating F1Fo-ATPase from the thermoalkaliphilic bacterium Clostridium paradoxum (2006), J. Bacteriol., 188, 5045-5054.
[Balnokin 2004] Balnokin, Y.V.; Popova, L.G.; Pagis, L.Y.; Andreev, I.M. The Na+-translocating ATPase in the plasma membrane of the marine microalga Tetraselmis viridis catalyzes Na+/H+ exchange (2004), Planta, 219, 332-337.
[Pisa 2007] Pisa, K.Y.; Huber, H.; Thomm, M.; Mueller, V. A sodium ion-dependent A1AO ATP synthase from the hyperthermophilic archaeon Pyrococcus furiosus (2007), FEBS J., 274, 3928-3938.
[Wengert 2013] Wengert, M.; Ribeiro, M.C.; Abreu, T.P.; Coutinho-Silva, R.; Leao-Ferreira, L.R.; Pinheiro, A.A.; Caruso-Neves, C. Protein kinase C-mediated ATP stimulation of Na(+)-ATPase activity in LLC-PK1 cells involves a P2Y2 and/or P2Y4 receptor (2013), Arch. Biochem. Biophys., 535, 136-142.
[Mayer 2015] Mayer, F.; Lim, J.K.; Langer, J.D.; Kang, S.G.; Müller, V. Na+ transport by the A1AO ATP synthase purified from Thermococcus onnurineus and reconstituted into liposomes (2015), J. Biol. Chem., 290, 6994-7002.
[Romero-Vasquez 2012] Romero-Vasquez, F.; Chavez, M.; Perez, M.; Arcaya, J.; Garcia, A.; Rincon, J.; Rodriguez-Iturbe, B. Overexpression of HGF transgene attenuates renal inflammatory mediators, Na+-ATPase activity and hypertension in spontaneously hypertensive rats (2012), Biochim. Biophys. Acta, 1822, 1590-1599.
[BRENDA reference 734878] BRENDA reference 734878 
[Popova 2013] Popova, L.; Balnokin, Y. Na+-ATPases of halotolerant microalgae (2013), Russ. J. Plant Physiol., 60, 472-482.
[Mitome 2017] Mitome, N.; Sato, H.; Tomiyama, T.; Shimabukuro, K.; Matsunishi, T.; Hamada, K.; Suzuki, T. Identification of aqueous access residues of the sodium half channel in transmembrane helix 5 of the Fo-alpha subunit of Propionigenium modestum ATP synthase (2017), Biophys. Physicobiol., 14, 41-47 .
[Meng 2017] Meng, L.; Meng, F.; Zhang, R.; Zhang, Z.; Dong, P.; Sun, K.; Chen, J.; Zhang, W.; Yan, M.; Li, J.; Abdel-Motaal, H.; Jiang, J. Characterization of a novel two-component Na+(Li+, K+)/H+ antiporter from Halomonas zhaodongensis (2017), Sci. Rep., 7, 4221 .